Mitotic Telophase /Cytokinesis
Signed pathway graph from Reactome. Organism: Homo sapiens.
Genes (4): KIF20A, KIF23, NUDC, PLK1

- PLK1 activates or gives rise to (+) KIF23; KIF20A; NUDC